A compound

## Properties
* Formula: C10H12N2O3S
* Exact mass: 240.0569
* Mol weight: 240.2789

Name of this compound: S 1319
KEGG compound C16880

## Cross-references
* CAS: 220752-37-4
* PubChem: 96023386
* ChEBI: 80776
* NIKKAJI: J1.110.783D
